GATAD2B: pathway-derived functional interactions
Reactome functional interaction network. Organism: Homo sapiens.

- GATAD2B is acted on by [expression control] FOS, NFYA, NFYB, PBX3, SP1.
- GATAD2B is functionally linked, without direction, to [same complex, shared input] CHD3, CHD4, GATA1, GATAD2A, HDAC1, HDAC2, MBD2, MBD3, MBD3L2, MTA2, RBBP4, RBBP7, ZFPM1.
- GATAD2B is functionally linked, without direction, to [shared input] PRMT5, WDR77.